# Fenbendazole
KEGG compound C21876
Also called: Methyl [5-(phenylsulfanyl)-1H-benzimidazol-2-yl]carbamate

Properties:
- Formula: C15H13N3O2S
- Exact mass: 299.0728
- Mol weight: 299.35

Reactions:
- Fenbendazole + [Reduced NADPH---hemoprotein reductase] + Oxygen <=> Fenbendazole S-oxide + [Oxidized NADPH---hemoprotein reductase] + H2O (R12069, EC 1.14.14.73)
- Fenbendazole + [Reduced NADPH---hemoprotein reductase] + Oxygen <=> 4'-Hydroxyfenbendazole + [Oxidized NADPH---hemoprotein reductase] + H2O (R12071, EC 1.14.14.75)

Comment:
- Same as: D04140

Cross-references:
- CAS: 43210-67-9
